Ortholog: pyrimidine and pyridine-specific 5'-nucleotidase
KEGG ortholog K18551
Symbol: SDT1
EC: 3.1.3.-

Reactions catalysed:
- Nicotinamide D-ribonucleotide + H2O <=> Nicotinamide-beta-riboside + Orthophosphate (R02323)
- Nicotinate D-ribonucleotide + H2O <=> Nicotinate D-ribonucleoside + Orthophosphate (R03346)

Pathways:
- Nicotinate and nicotinamide metabolism (map00760)
- Metabolic pathways (map01100)

Genes in model organisms:
- Saccharomyces cerevisiae (budding yeast): SDT1
- Arabidopsis thaliana (thale cress): AT3G62040
- Schizosaccharomyces pombe (fission yeast): SPOM_SPAC24B11.05
- Oryza sativa japonica (Japanese rice): 9266306

Cross-references:
- COG: COG1011

References:
- Bogan KL et al. Identification of Isn1 and Sdt1 as glucose- and vitamin-regulated nicotinamide mononucleotide and nicotinic acid mononucleotide [corrected] 5'-nucleotidases responsible for production of nicotinamide riboside and nicotinic acid riboside. J Biol Chem 284:34861-9 (2009) doi:10.1074/jbc.M109.056689
